Chromomycin biosynthetic gene cluster (DoBISCUIT) (part 2 of 2)

Organism: Streptomyces griseus; strain ATCC 13273 (=NBRC 3746)

- cmmWI (Chro_00200, AJ578458 21346-22329, +): putative C-4' ketoreductase. 3.3 modification reduction
  PMID 15112992: Biosynthesis of the antitumor chromomycin A3 in Streptomyces griseus: analysis of the gene cluster and rational design of novel chromomycin analogs. (Chem Biol. , 2004) Curator's comment: aureolic acid type antitumor drug chromomycin A3の生合成gene clusterの同定論文。 CmmWI : Ketoreductase mithramycin生合成においてC3-側鎖に影響するketoreduction stepに関連することが証明されたketoreductase_MtmWに似ている。 cmmWI mutantはmithramycin非産生、抗癌活性がありC3-側鎖のみが異なる新規化合物を蓄積する。 よって側鎖形成に関与することが確認され、側鎖C-4'のketo基還元を担うと考えられている。 またこれら蓄積化合物はすべてchromomycin A3と同様にglycosylateされているので、C-3側鎖形成は最終stepであると考えられる。 Related Reference ACC Q194Q1 NITE Mith_00240 PmId PMID 12733914: Mithramycin SK, a novel antitumor drug with improved therapeutic index, mithramycin SA, and demycarosyl-mithramycin SK: three new products generated in the mithramycin producer Streptomyces argillaceus through combinatorial biosynthesis. (J Am Chem Soc. , 2003) PMID 16571899: Novel GC-rich DNA-binding compound produced by a genetically engineered mutant of the mithramycin producer Streptomyces argillaceus exhibits improved transcriptional repressor activity: implications for cancer therapy. (Nucleic Acids Res. , 2006) Curator's comment: Blast 2nd, id64%, 1e-105 Streptomyces argillaceus_mtmW Putative side chain reductase --- [PMID:12733914](2003) abstract mithramycin生合成の最終ステップにおいて、C-3 pentyl側鎖のketo基はketoreductase MtmWによって二級アルコールへと還元されると提唱された。 mtmW不活化mutantは3つの新規mithramycin類似体を蓄積。これらはmithramycinより短くて構造の異なるC-3側鎖を有することから、MtmWの提唱される役割は間接的に確認された。 主要蓄積物mithramycin SKはm
- cmmLI (Chro_00210, AJ578458 22349-23590, +): putative ligase. 5.1 general function
  PMID 15112992: Biosynthesis of the antitumor chromomycin A3 in Streptomyces griseus: analysis of the gene cluster and rational design of novel chromomycin analogs. (Chem Biol. , 2004) Curator's comment: aureolic acid type antitumor drug chromomycin A3の生合成gene clusterの同定論文。 cmmLI : Acyl-CoA ligase 配列解析から機能推定。 acyl CoA ligasesに似たタンパクをコード。 AMP binding domain(Pfam00501)を含む。 Related Reference ACC Q8GHC3 PmId Curator's comment: Blast 4th, id37%, 2e-47, C末100aa以上余る Streptomyces roseochromogenes subsp. oscitans_cloL Amide synthetase amide synthases CloL, NovL, CouLのvitroでの基質特異性検討、vivoでの合成基質添加実験。 AA配列は相同性高いが、基質特異性はそれぞれ異なる。 CloLは多くの合成基質の受け入れが可能。 ACC Q9L9F6 PmId PMID 10801869: Cloning, overexpression, and purification of novobiocic acid synthetase from Streptomyces spheroides NCIMB 11891. (J Biol Chem. , 2000) Curator's comment: Blast 8th, id35%, 8e-42, C末100aa以上余る Streptomyces sphaeroides_novL NovL Novobiocic acid synthetaseをコードするnovLをE.coliで発現、精製、活性測定。 3-dimethylallyl-4-hydroxybenzoic acid (ring A of novobiocin) と 3-amino-4,7-dihydroxy-8-methyl coumarin (ring B of novobiocin) の間のアミド結合の形成をATP-dependent reactionで触媒した。 また、ring A and ATPからのacyl adenylateの形成がATP-PP(i) exchange assayによって実証された。 すなわちNovLは、acyl adenylateのようなring Aの活性化と、引き続くacyl基のring Bのamino基への移動の両方を触媒した。 ACC Q9EY88 PmId PMID 11152072: Identification of Amycolatopsis sp. strain HR167 genes, involved in the bioconversion of ferulic acid to vanillin. (Appl Microbiol Biotechnol. , 2000) Curator's comment: Blast 112th, id32%, 2e-3
- cmrB (Chro_00220, AJ578458 24395-23643, -): chromomycin resistance ABC transporter permease protein. 4.3 transport
  PMID 15112992: Biosynthesis of the antitumor chromomycin A3 in Streptomyces griseus: analysis of the gene cluster and rational design of novel chromomycin analogs. (Chem Biol. , 2004) PMID 17768249: Involvement of a chromomycin ABC transporter system in secretion of a deacetylated precursor during chromomycin biosynthesis. (Microbiology. , 2007) Curator's comment: [PMID:15112992](2004) aureolic acid type antitumor drug chromomycin A3の生合成gene clusterの同定論文。 CmrB: Membrane protein 配列解析から機能推定。 CmrA and CmrBは、type I ABC transporter systemを形成するATP binding proteins and membrane proteinsに似ている。CmrXはDNA修復を担うABC excision nuclease systemの3つのsubunitsのうちのひとつUvrAに似ている。よってABC transporter system (CmrAB) and CmrXはchromomycin自己抵抗性に関与すると予想される。 ABC hybridizing clones cosGR60をchromomycin感受性S.albusで発現すると、chromomycin抵抗性になることが確認されている。 -- [PMID:17768249](2007)同著者らの続報 cmrXを不活化するとchromomycinに感受性のある低産生株となる。 S. albusで異種性にcmrA and cmrB または cmrX を発現するとchromomycin抵抗性が低くなる。 したがって、高レベルの抵抗性を達成するには、cmrA, cmrB, cmrXを同時発現する必要がある。 CmrAB ABC transporterは4A,4E-O-dideacetyl-chromomycin A3への高レベル抵抗性を与える。 これらの結果から提唱されているモデルは、生物活性の低い中間体dideacetyl-chromomycin A3をABC transporter CmrABによって認識し、それから膜結合CmmAによってacetyl化して、できあがった完全活性型chromomycin A3は細胞外に分泌される、というもの。 Related Reference ACC Q194P0 NITE Mith_00350 PmId PMID 8757400: An ABC transporter is essential for resistance to the antitumor agent mithramycin in the producer Streptomyces argillaceus. (Mol Gen Genet. , 1996) Curator's comment: Blast 14th, id48%, 2e-45 Streptomyces a
- cmrA (Chro_00230, AJ578458 25387-24410, -): chromomycin resistance ABC transporter ATP-binding protein. 4.3 transport
  PMID 15112992: Biosynthesis of the antitumor chromomycin A3 in Streptomyces griseus: analysis of the gene cluster and rational design of novel chromomycin analogs. (Chem Biol. , 2004) PMID 17768249: Involvement of a chromomycin ABC transporter system in secretion of a deacetylated precursor during chromomycin biosynthesis. (Microbiology. , 2007) Curator's comment: [PMID:15112992](2004) aureolic acid type antitumor drug chromomycin A3の生合成gene clusterの同定論文。 CmrA: ATP binding protein cluster報告論文。配列解析から機能推定。 CmrA and CmrBは、type I ABC transporter systemを形成するATP binding proteins and membrane proteinsに似ている。CmrXはDNA修復を担うABC excision nuclease systemの3つのsubunitsのうちのひとつUvrAに似ている。よってABC transporter system (CmrAB) and CmrXはchromomycin自己抵抗性に関与すると予想される。 ABC hybridizing clones cosGR60をchromomycin感受性S.albusで発現すると、chromomycin抵抗性になることが確認されている。 -- [PMID:17768249](2007)同著者らの続報 cmrXを不活化するとchromomycinに感受性のある低産生株となる。 S. albusで異種性にcmrA and cmrB または cmrX を発現するとchromomycin抵抗性が低くなる。 したがって、高レベルの抵抗性を達成するには、cmrA, cmrB, cmrXを同時発現する必要がある。 CmrAB ABC transporterは4A,4E-O-dideacetyl-chromomycin A3への高レベル抵抗性を与える。 これらの結果から提唱されているモデルは、生物活性の低い中間体dideacetyl-chromomycin A3をABC transporter CmrABによって認識し、それから膜結合CmmAによってacetyl化して、できあがった完全活性型chromomycin A3は細胞外に分泌される、というもの。 Related Reference ACC Q194P1 NITE Mith_00340 PmId PMID 8757400: An ABC transporter is essential for resistance to the antitumor agent mithramycin in the producer Streptomyces argillaceus. (Mol Gen Genet. , 1996) Curator's comment: Blast 3rd, id55%, 3e-86 
- cmmRII (Chro_00240, AJ578458 25986-25390, -): PadR family transcriptional repressor. 4.1 transcriptional regulator
  PMID 15112992: Biosynthesis of the antitumor chromomycin A3 in Streptomyces griseus: analysis of the gene cluster and rational design of novel chromomycin analogs. (Chem Biol. , 2004) PMID 17768249: Involvement of a chromomycin ABC transporter system in secretion of a deacetylated precursor during chromomycin biosynthesis. (Microbiology. , 2007) Curator's comment: [PMID:15112992](2004) aureolic acid type antitumor drug chromomycin A3の生合成gene clusterの同定論文。 CmmRII : Transcriptional regulator 配列解析から機能推定。 ABC transporter systemを形成するgenesと一緒に転写されうる。 -- [PMID:17768249](2007) cmmRII を不活化すると、chromomycin、mithramycinに抵抗性のあるchromomycin高産生株となった。 よって、おそらくchromomycin resistance/biosynthesisでのtranscriptional repressorとして働く。 Family/Domain FD IPR005149 Curator's comment: [IPR005149] Transcription regulator PadR N-terminal-like (Domain)
- cmrX (Chro_00250, AJ578458 26082-28562, +): UvrA-like protein. 4.4 resistance
  PMID 15112992: Biosynthesis of the antitumor chromomycin A3 in Streptomyces griseus: analysis of the gene cluster and rational design of novel chromomycin analogs. (Chem Biol. , 2004) PMID 17768249: Involvement of a chromomycin ABC transporter system in secretion of a deacetylated precursor during chromomycin biosynthesis. (Microbiology. , 2007) Curator's comment: [PMID:15112992](2004) aureolic acid type antitumor drug chromomycin A3の生合成gene clusterの同定論文。 CmrX: UV-repair system 配列解析から機能推定。 DNA修復(ヌクレオチド除去修復)を担うUvrABC エンドヌクレアーゼ酵素複合体を成すsubunit UvrAに似ている。 ABC transporter system(CmrAB)とCmrXはchromomycinへの自己抵抗性に関連すると予測される。 ABC hybridizing clones cosGR60をchromomycin感受性S.albusで発現すると、chromomycin抵抗性になることが確認されている。 -- [PMID:17768249](2007)同著者らの続報 cmrXを不活化するとchromomycinに感受性のある低産生株となる。 S. albusで異種性にcmrA and cmrB または cmrX を発現するとchromomycin抵抗性が低くなる。 したがって、高レベルの抵抗性を達成するには、cmrA, cmrB, cmrXを同時発現する必要がある。 CmrAB ABC transporterは4A,4E-O-dideacetyl-chromomycin A3への高レベル抵抗性を与える。 これらの結果から提唱されているモデルは、生物活性の低い中間体dideacetyl-chromomycin A3をABC transporter CmrABによって認識し、それから膜結合CmmAによってacetyl化して、できあがった完全活性型chromomycin A3は細胞外に分泌される、というもの。 CmrXは低生物活性を持つ中間体に対して産生者を保護することで関与するとされている。 Related Reference ACC Q194P3 NITE Mith_00320 PmId PMID 8757400: An ABC transporter is essential for resistance to the antitumor agent mithramycin in the producer Streptomyces argillaceus. (Mol Gen Genet. , 1996) PMID 10779713: Insertional inactivation of mtrX and mtrY genes from the mithramycin gene cluster affects production and growt
- cmmC (Chro_00260, AJ578458 28766-29992, +): putative NDP-hexose C-3 C-methyltransferase. L-chromose; 2.3 modification addition of sugar moiety; EC 2.1.1.-
  PMID 15112992: Biosynthesis of the antitumor chromomycin A3 in Streptomyces griseus: analysis of the gene cluster and rational design of novel chromomycin analogs. (Chem Biol. , 2004) Curator's comment: aureolic acid type antitumor drug chromomycin A3の生合成gene clusterの同定論文。 CmmC: NDP-C-methyltransferase 配列解析から機能推定。 C-3でaxialなC-methyl基をもたらすC-methyltransferaseに似ていることから、4-O-acetyl-L-chromoseの生合成に必要なC-methyltransferaseであると提唱されている。 Related Reference ACC P96561 NITE Chlor_00150 PmId PMID 11035791: Deoxysugars in glycopeptide antibiotics: enzymatic synthesis of TDP-L-epivancosamine in chloroeremomycin biosynthesis. (Proc Natl Acad Sci U S A. , 2000) Curator's comment: BLAST id63% Amycolatopsis orientalis PCZA361.22 ORF14(EvaC)に相当するentry. -- [PMID: 11035791](2000) EvaC(ORF14)を含むdTDP-L-epivancosamine合成に関連する5つのタンパクをE.coliで発現、精製。 これらと基質を組み合わせて反応させ、産物のmass spectrometry and NMRによって各酵素活性、dTDP-L-epivancosamine生合成経路を同定している。 EvaC(ORF14)は、dTDP-3-amino-2,3,6-trideoxy-D-threo-hexopyranos-4-uloseのC-3にequatorialなmethyl基を形成する。 C-3 methyl基をaxialにするのは、この後の反応が関連している。
- cmmUIII (Chro_00270, AJ578458 31035-29965, -): putative NDP-hexose C-4 ketoreductase. 2.3 modification addition of sugar moiety
  PMID 15112992: Biosynthesis of the antitumor chromomycin A3 in Streptomyces griseus: analysis of the gene cluster and rational design of novel chromomycin analogs. (Chem Biol. , 2004) Curator's comment: aureolic acid type antitumor drug chromomycin A3の生合成gene clusterの同定論文。 CmmUIII : NDP-4-ketoreductase 配列解析から機能推定。 L-oleandrose生合成に関与するAveBIVなど、L-sugars生合成での4-ketoreductasesに似ている。 よってCmmUIII は4-O-acetyl-L-chromoseの生合成に関連した4-ketoreductaseであると提唱されている。 Related Reference ACC Q2PC38 NITE Rubra_00520 PmId PMID 16614891: Functional characterization of ketoreductase (rubN6) and aminotransferase (rubN4) genes in the gene cluster of Streptomyces achromogenes var. rubradiris. (Biotechnol Lett. , 2006) Curator's comment: Blast 6th, id53%, 7e-58 Streptomyces achromogenes subsp. rubradiris_rubN6 Putative 4-Ketoreductase rubN6 and rubN4をHis-tagged fusion proteinsとしてE.coliで異種性に発現。 それぞれのdTDP-glucose 4-ketoreductase and dTDP-glucose 3-aminotransferaseの機能性を、in vitro enzyme assayによって検証。D-rubranitrose生合成に関与。 ACC Q9F834 NITE Megalo_00080 PmId PMID 20418422: TDP-L-megosamine biosynthesis pathway elucidation and megalomicin a production in Escherichia coli. (Appl Environ Microbiol. , 2010) Curator's comment: Blast 16th, id48%, 1e-50 Micromonospora megalomicea subsp. nigra_megDV TDP-4-keto-6-deoxyhexose 4-ketoreductase 異なる遺伝子セットを含んだオペロンによってE.coliで産生されたdTDP-sugar中間体のLC/MS/MS解析。 MegDVがL-megosamine生合成に特異的に関与する4-ketoreductaseであることを確認。
- cmmGIII (Chro_00280, AJ578458 32234-31041, -): D-olivose glycosyltransferase. trisaccharide 2nd D-olivose; 2.3 modification addition of sugar moiety
  PMID 15112992: Biosynthesis of the antitumor chromomycin A3 in Streptomyces griseus: analysis of the gene cluster and rational design of novel chromomycin analogs. (Chem Biol. , 2004) PMID 16391039: Deoxysugar transfer during chromomycin A3 biosynthesis in Streptomyces griseus subsp. griseus: new derivatives with antitumor activity. (Appl Environ Microbiol. , 2006) Curator's comment: [PMID:15112992](2004) aureolic acid type antitumor drug chromomycin A3の生合成gene clusterの同定論文。 CmmGIII : Glycosyltransferase -- [PMID:16391039](2006) chromomycin gene clusterにある4つのglycosyltransferase genes (cmmGI, cmmGII, cmmGIII, and cmmGIV)の不活化mutant作製、産物解析。 cmmGIV mutantはpremithramycinone産生。 cmmGIII mutantはpremithramycin A1(premithramycinoneのposition 12aにD-olivose1つあり)産生。 よって、生合成中間体premithramycinoneの12a positionへCmmGIVが1つめ、CmmGIII が2つめのD-olivosyl基を取り込む。
- cmmA (Chro_00290, AJ578458 33508-32240, -): hexose O-acetyltransferase. trisaccharide 3rd L-chromose disaccharide 1st D-oliose; 2.3 modification addition of sugar moiety; EC 2.3.1.-
  PMID 15112992: Biosynthesis of the antitumor chromomycin A3 in Streptomyces griseus: analysis of the gene cluster and rational design of novel chromomycin analogs. (Chem Biol. , 2004) PMID 15255901: Tailoring modification of deoxysugars during biosynthesis of the antitumour drug chromomycin A by Streptomyces griseus ssp. griseus. (Mol Microbiol. , 2004) PMID 21342468: The chromomycin CmmA acetyltransferase: a membrane-bound enzyme as a tool for increasing structural diversity of the antitumour mithramycin. (Microb Biotechnol. , 2011) Curator's comment: [PMID:15112992](2004) aureolic acid type antitumor drug chromomycin A3の生合成gene clusterの同定論文。 CmmA: O-acyltransferase 配列解析から機能推定。CmmAは、macrolide aglyconeでも、macrolide aglycone付着済みのsugarsでも働くacyltransferasesに似ている。 よってdisaccharide鎖の1つめの糖D-olioseのC-4 OH基 and/or trisaccharide鎖の3つめの糖L-chromoseのC-4' OH基にacetyl基を移すと考えられている。 -- [PMID:15255901](2004) cmmA不活化mutantは、chromomycin A3に含まれる2つのacetyl基を両方持たないdideacetylated chromomycin A3派生体を蓄積。この化合物は、cmmA発現S.albusにおいて4E-monoacetylated中間体を介してchromomycin A3へと変換される。 このacetylationはchromomycin生合成で最終stepであり、産生生物の自己抵抗性のために重要。 4E-のEはsugar E。trisaccharideの3rd sugar L-chromoseのこと。 つまり先にsugar E(L-chromose)が、次にsugar A(D-oliose)が4-OH基でacetyl基を取り込む。 -- [PMID:21342468](2011) cmmAを用いたS.griseus操作株は、抗癌活性の高い新規acetylated mithramycinsを産生。 CmmA acetyltransferaseは細胞膜に位置し、いくつかのacyl-CoA基質を受け入れる。
- cmmGIV (Chro_00300, AJ578458 34770-33505, -): glycosyltransferase. trisaccharide 1st D-olivose (trisaccharide 3rd sugar); 2.3 modification addition of sugar moiety
  PMID 15112992: Biosynthesis of the antitumor chromomycin A3 in Streptomyces griseus: analysis of the gene cluster and rational design of novel chromomycin analogs. (Chem Biol. , 2004) PMID 16391039: Deoxysugar transfer during chromomycin A3 biosynthesis in Streptomyces griseus subsp. griseus: new derivatives with antitumor activity. (Appl Environ Microbiol. , 2006) Curator's comment: [PMID:15112992](2004) aureolic acid type antitumor drug chromomycin A3の生合成gene clusterの同定論文。 CmmGIV: Glycosyltransferase -- [PMID:16391039](2006) chromomycin gene clusterにある4つのglycosyltransferase genes (cmmGI, cmmGII, cmmGIII, and cmmGIV)の不活化mutant作製、産物解析。 cmmGIV mutantはpremithramycinone産生。 cmmGIII mutantはpremithramycin A1(premithramycinoneのposition 12aにD-olivose1つあり)産生。 よって、生合成中間体premithramycinoneの12a positionへCmmGIVが1つめ、CmmGIII が2つめのD-olivosyl基を取り込む。 また、CmmGIV はMtmGIVと近しく関連することから、CmmGIVがtrisaccharide鎖の3つめの糖を4-ketosugarとして付着させ、それからketoreduction、flip、acetyl化が起こると提唱されている。 (この論文で引用されている結果[PMID:11853433](2002)は[PMID: 22997042](2012)で確認され、ketosugarでも活性はあるが還元された糖が取り込まれると述べられている) Related Reference ACC Q194Q0 NITE Mith_00250 PmId PMID 10660060: Characterization of two glycosyltransferases involved in early glycosylation steps during biosynthesis of the antitumor polyketide mithramycin by Streptomyces argillaceus. (Mol Gen Genet. , 2000) PMID 22997042: Cooperation of two bifunctional enzymes in the biosynthesis and attachment of deoxysugars of the antitumor antibiotic mithramycin. (Angew Chem Int Ed Engl
- cmmGII (Chro_00310, AJ578458 34919-36109, +): D-oliose glycosyltransferase. disaccharide 1st D-oliose; 2.3 modification addition of sugar moiety
  PMID 15112992: Biosynthesis of the antitumor chromomycin A3 in Streptomyces griseus: analysis of the gene cluster and rational design of novel chromomycin analogs. (Chem Biol. , 2004) PMID 16391039: Deoxysugar transfer during chromomycin A3 biosynthesis in Streptomyces griseus subsp. griseus: new derivatives with antitumor activity. (Appl Environ Microbiol. , 2006) Curator's comment: [PMID:15112992](2004) aureolic acid type antitumor drug chromomycin A3の生合成gene clusterの同定論文。 CmmGII : Glycosyltransferase -- [PMID:16391039](2006) chromomycin gene clusterにある4つのglycosyltransferase genes (cmmGI, cmmGII, cmmGIII, and cmmGIV)の不活化mutant作製、産物解析。 cmmGII mutantはposition 8でのdisaccharide鎖を欠いた4環化合物産生。 cmmGI mutantはposition 8でのdisaccharide鎖の2つめの糖を欠いた3環化合物を産生。 よって、生合成中間体prechromomycin A3の8 positionへCmmGII が1つめ、CmmGI が2つめのD-oliosyl基を取り込むことによりdisaccharideの形成を担う。
- cmmF (Chro_00320, AJ578458 36097-36726, +): putative NDP-hexose epimerase. L-chromose; 2.3 modification addition of sugar moiety; EC 5.1.3.-
  PMID 15112992: Biosynthesis of the antitumor chromomycin A3 in Streptomyces griseus: analysis of the gene cluster and rational design of novel chromomycin analogs. (Chem Biol. , 2004) Curator's comment: aureolic acid type antitumor drug chromomycin A3の生合成gene clusterの同定論文。 CmmF: NDP-5-epimerase 配列解析から機能推定。 NDP-sugar isomeraseに保存されるdomain(Pfam00908)を含む5- or 3,5-epimeraseに似ている。 よって4-O-acetyl-L-chromose部分の生合成でD/L体変換のために必要なepimeraseでありうる。 Related Reference ACC O06330 PmId PMID 16472764: rmlB and rmlC genes are essential for growth of mycobacteria. (Biochem Biophys Res Commun. , 2006) Curator's comment: Blast 30th, id53%, 2e-47 Mycobacterium tuberculosis_rmlC(strM, Rv3465, MT3571) dTDP-4-dehydrorhamnose 3,5-epimerase(EC 5.1.3.13) UniProt Function: dTDP-6-deoxy-D-xylo-4-hexuloseのC3' and C5'positionsの異性化を触媒して、dTDP-6-deoxy-L-lyxo-4-hexuloseを形成。dTDP-L-rhamnoseの生合成に関連する。(Ref.3 = [PMID: 16472764]) ACC Q93EK2 PmId PMID 11544225: Rhamnose biosynthesis pathway supplies precursors for primary and secondary metabolism in Saccharopolyspora spinosa. (J Bacteriol. , 2001) Curator's comment: Blast 41st, id53%, 9e-47 Saccharopolyspora spinosa_epi Putative TDP-4-keto-6-deoxyglucose 3,5 epimerase Epiなどが、spinosad生合成と細胞壁合成に必要なrhamnoseの生合成に関与することを確認している。 Epi単独での機能解析はされていない。 ACC Q9L9E5 PmId PMID 16514445: Characterisation of Streptomyces spheroides NovW and revision of its functional assignment to a dTDP-6-deoxy-D-xylo-4-hexulose 3-epimerase. (Chem Commun (Camb). , 2006) Curator's comment: Blast 25th, 
- cmmOII (Chro_00330, AJ578458 36762-38435, +): putative oxidoreductase. 3.3 modification reduction
  PMID 15112992: Biosynthesis of the antitumor chromomycin A3 in Streptomyces griseus: analysis of the gene cluster and rational design of novel chromomycin analogs. (Chem Biol. , 2004) Curator's comment: aureolic acid type antitumor drug chromomycin A3の生合成gene clusterの同定論文。 CmmOII : Oxygenase 配列解析から機能推定。 CmmOII は、4-demethylpremithramycinoneを形成するため、4th ring環化の前に3環中間体で働くと提唱されているMtmOII に似ている。 CmmOII は、chromomycin aglycone 4-demethyl-premithramycinone形成で、4 and 12a positionをhydroxylationするoxygenaseであると提唱されている。 Related Reference ACC Q194R1 NITE Mith_00090 PmId PMID 10102355: Analysis of two chromosomal regions adjacent to genes for a type II polyketide synthase involved in the biosynthesis of the antitumor polyketide mithramycin in Streptomyces argillaceus. (Mol Gen Genet. , 1999) PMID 16856198: Premithramycinone G, an early shunt product of the mithramycin biosynthetic pathway accumulated upon inactivation of oxygenase MtmOII. (Angew Chem Int Ed Engl. , 2006) Curator's comment: Blast 3rd, id56%, 1e-152 Streptomyces argillaceus_mtmOII Oxygenase -- [PMID: 10102355](1999) mithramycin type II polyketide synthaseの前後に3つあるoxygenase genesのうち、mtmOII だけが不活化でMithramycin non-producing mutantとなる。 -- [PMID: 16856198](2006) mtmOII不活化mutantからshunt産物premithramycinone Gを同定、構造解析。 13C-labeled acetateの取り込み実験。 その構造と配列解析から、oxygenase MtmOI-OIII とketoreductase MtmTII を生合成経路に割り当てている。MtmOII に提唱されているのはpremithramycinoneの12a(mithramycinの2-position)にある酸素原子供給に繋がるepoxidation. 鎖長や4th ring 位置特異性に関連するPKS多酵素複合体の要素である可
- cmmTII (Chro_00340, AJ578458 38437-39198, +): putative oxidoreductase. 5.1 general function
  PMID 15112992: Biosynthesis of the antitumor chromomycin A3 in Streptomyces griseus: analysis of the gene cluster and rational design of novel chromomycin analogs. (Chem Biol. , 2004) Curator's comment: aureolic acid type antitumor drug chromomycin A3の生合成gene clusterの同定論文。 CmmTII : Ketoreductase 配列解析から機能推定。 chromomycin生合成において割り当てられる役割なし。 MtmTII に似ているが、mithramycin生合成でも必須geneではないようだ。 Related Reference ACC P0AEK2 PmId PMID 1556094: The gene encoding Escherichia coli acyl carrier protein lies within a cluster of fatty acid biosynthetic genes. (J Biol Chem. , 1992) PMID 11669613: Structure of beta-ketoacyl-[acyl carrier protein] reductase from Escherichia coli: negative cooperativity and its structural basis. (Biochemistry. , 2001) Curator's comment: Blast 425th, id35%, 2e-27 E.coli_fabG 3-oxoacyl-[acyl-carrier-protein] reductase(EC 1.1.1.100) (3R)-3-hydroxyacyl-[acyl-carrier-protein] + NADP+ = 3-oxoacyl-[acyl-carrier-protein] + NADPH. -- [PMID: 1556094](1992) acpP-fabD のクローニングとシークエンス, cotranscriprion確認。 -- [PMID: 11669613](2001) FabGの結晶構造解析 FabGはNADPHのnegative cooperative bindingを示す。この効果はACPの存在によって拡大される。
- cmmQ (Chro_00350, AJ578458 39332-40288, +): putative cyclase/dehydratase. 1st ring; 3.4 other modification
  PMID 15112992: Biosynthesis of the antitumor chromomycin A3 in Streptomyces griseus: analysis of the gene cluster and rational design of novel chromomycin analogs. (Chem Biol. , 2004) Curator's comment: aureolic acid type antitumor drug chromomycin A3の生合成gene clusterの同定論文。 CmmQ: Aromatase 配列解析から機能推定。 1st ring閉環を担うaromataseであると提唱されている。 Related Reference ACC Q2PA00 NITE Stref_00150 PmId PMID 16751529: Isolation, characterization, and heterologous expression of the biosynthesis gene cluster for the antitumor anthracycline steffimycin. (Appl Environ Microbiol. , 2006) Curator's comment: Blast 5th, id53%, 8e-78 Streptomyces steffisburgensis_stfQ Aromatase steffimycin生合成gene clusterのクローニング、特徴づけ。 36ORFsが見つかり、そのうち24ORFsを含む26.5 kb領域がおそらくsteffimycin生合成に関連する。 配列解析からの機能推定。 stfQ: Aromatase stfP,K,S(minmal PKS), stfQ(aromatase), stfY(CYC), stfOI(oxygenase), stfX(?), and stfT(C7 KR) genesを含んでいるpEM4KSEHをS.albusに導入し、異種性にsteffimycin中間体(2-O-demethyl-8-demethoxy-10-deoxysteffimycinone)が形成されることを確認している。 steffimycinは非還元polyketideから1st ringを形成すると提唱されている。 ACC Q54221 NITE Griseu_00050 PmId PMID 8169211: Cloning, sequencing, and analysis of the griseusin polyketide synthase gene cluster from Streptomyces griseus. (J Bacteriol. , 1994) PMID 9195917: Domain analysis of the molecular recognition features of aromatic polyketide synthase subunits. (J Biol Chem. , 1997) PMID 10467128: Heterologous expression, purification, reconstitution and kinetic analysis of an extended type II polyketide synthase. (Chem 
- cmmLII (Chro_00360, AJ578458 40362-41948, +): putative ligase. 5.1 general function

PKS Type: TypeII
Starter Unit: acetyl-CoA
Chain Length: 10
Sugar Unit: D-olivose, 4'-O-acetyl-D-oliose, 4'-O-acetyl-L-chromose, 4'-O-methyl-D-oliose
Classification: Aureolic acid
Activity: Antibacterial, Antitumor, Antiviral
Composition: A3: C57H82O26, Chromomycin

References
Biosynthesis of the antitumor chromomycin A3 in Streptomyces griseus: analysis of the gene cluster and rational design of novel chromomycin analogs. Menendez N, Nur-e-Alam M, Brana AF, Rohr J, Salas JA, Mendez C. Chem Biol. 11 (2004) 21-32, PMID 15112992
Tailoring modification of deoxysugars during biosynthesis of the antitumour drug chromomycin A by Streptomyces griseus ssp. griseus. Menendez N, Nur-E-Alam M, Brana AF, Rohr J, Salas JA, Mendez C. Mol Microbiol. 53 (2004) 903-15, PMID 15255901
Deoxysugar transfer during chromomycin A3 biosynthesis in Streptomyces griseus subsp. griseus: new derivatives with antitumor activity. Menendez N, Nur-e-Alam M, Fischer C, Brana AF, Salas JA, Rohr J, Mendez C. Appl Environ Microbiol. 72 (2006) 167-77, PMID 16391039
Involvement of a chromomycin ABC transporter system in secretion of a deacetylated precursor during chromomycin biosynthesis. Menendez N, Brana AF, Salas JA, Mendez C. Microbiology. 153 (2007) 3061-70, PMID 17768249
Characterization of the terminal activation step catalyzed by oxygenase CmmOIV of the chromomycin biosynthetic pathway from Streptomyces griseus. Bosserman MA, Florez AB, Shaaban KA, Brana AF, Salas JA, Mendez C, Rohr J. Biochemistry. 50 (2011) 1421-8, PMID 21244022
The chromomycin CmmA acetyltransferase: a membrane-bound enzyme as a tool for increasing structural diversity of the antitumour mithramycin. Garcia B, Gonzalez-Sabin J, Menendez N, Brana AF, Nunez LE, Moris F, Salas JA, Mendez C. Microb Biotechnol. 4 (2011) 226-38, PMID 21342468